Pathway: acetyl-CoA biosynthesis
Organism: Pseudarthrobacter chlorophenolicus (strain ATCC 700700 / DSM 12829 / CIP 107037 / JCM 12360 / KCTC 9906 / NCIMB 13794 / A6) (Arthrobacter chlorophenolicus)

Class: Metabolic intermediate biosynthesis

Sub-pathway: acetyl-CoA from acetate
Step 1 of 2: Acetate kinase, gene ackA (Achl_3044), UniProt B8HF37, EC 2.7.2.1
  acetate + ATP = acetyl phosphate + ADP [RHEA:11352]
  Cofactors: Mg(2+), Mn(2+)
  Location: Cytoplasm
  Evidence for the pathway: by sequence model
